# Hydroxychlorobactene glucoside <=> Hydroxychlorobactene glucoside ester
KEGG reaction R07545

## Equation
Hydroxychlorobactene glucoside <=> Hydroxychlorobactene glucoside ester

## Compounds
  Hydroxychlorobactene glucoside (C15914, C46H64O6)
  Hydroxychlorobactene glucoside ester (C15917, C47H63O7R)

## Substrate-product pairs
  Hydroxychlorobactene glucoside / Hydroxychlorobactene glucoside ester (RC00041)

## Pathways
  Carotenoid biosynthesis (map00906)
  Biosynthesis of secondary metabolites (map01110)

## Orthologs
  chlorobactene lauroyltransferase (cruD, K14598)
